NAAA
Organism: Homo sapiens

Complexes listed under this subunit:
1. NAAA x4 [PDB; PDB:6dxx, PDB:6dxw]